Reaction: D-arabinose 5-phosphate + H(+) + ADP = ATP + D-arabinose
Mass and charge balanced.
Compounds:
- D-arabinose 5-phosphate (MNXM1137677; chebi:57693), C5H9O8P, charge -2, SMILES O=C[C@@H](O)[C@H](O)[C@H](O)COP(=O)([O-])[O-]
- H(+) (MNXM1; mnx:PROTON), H, charge 1, SMILES [H+]
- ADP (MNXM40333; chebi:456216), C10H12N5O10P2, charge -3, SMILES NC1=NC=NC2=C1N=CN2[C@@H]1O[C@H](COP(=O)([O-])OP(=O)([O-])[O-])[C@@H](O)[C@H]1O
- ATP (MNXM3; chebi:30616), C10H12N5O13P3, charge -4, SMILES NC1=NC=NC2=C1N=CN2[C@@H]1O[C@H](COP(=O)([O-])OP(=O)([O-])OP(=O)([O-])[O-])[C@@H](O)[C@H]1O
- D-arabinose (MNXM544; chebi:46994), C5H10O5, charge 0, SMILES OC1OC[C@@H](O)[C@@H](O)[C@@H]1O

The same reaction in each source database:
- KEGG: ATP + D-Arabinose <=> ADP + D-Arabinose 5-phosphate
- Rhea: D-arabinose + ATP = D-arabinose 5-phosphate + ADP + H(+)
- ModelSEED: ATP + D-Arabinose = ADP + H+ + D-Arabinose5-phosphate

Names: ATP:D-arabinose 5-phosphotransferase; R01573; rxn653_p; rxn653_m; rxn653_x; D-arabinokinase
EC numbers: 2.7.1.54 (D-arabinokinase)
Source identifiers: KEGG R01573, Rhea 24588, ModelSEED rxn01148, ModelSEED rxn31950, ModelSEED rxn31951, ModelSEED rxn31955
MetaNetX MNXR107060
